TUBBP1: innate immunity interactions
Curated in InnateDB. Organism: Homo sapiens.

- IL7R interacts with TUBBP1 (physical association). anti bait coimmunoprecipitation, CD4-positive helper T cell, PMID 20167604